Curated chemical-gene interactions, Comparative Toxicogenomics Database
Organism: Bos taurus

Interactions in context:
- ABCB1 protein affects the transport of the compound (PMID 15666293)
- ABCC1 protein affects the transport of the compound (PMID 15666293)
- the compound results in decreased susceptibility to [ALB protein co-treated with Pertussis Vaccine] (PMID 2884595)

Compound: Chlorpheniramine (MeSH D002744)
